MNXR186451: reaction in the MetaNetX namespace

Reaction: 2 CDP-L-ribitol (MNXM1092685) + Rib-ol-P-Gro-P-Gro-P-ManNAc-GlcNAc-PP-undecaprenol (MNXM165106) = 2 CMP (MNXM1103302) + (Rib-ol-P)n-(Rib-ol)-P-Gro-P-Gro-P-ManNAc-GlcNAc-PP-undecaprenol (MNXM163999)
Not balanced or not checked.
Compounds:
- CDP-L-ribitol (MNXM1092685; chebi:57608), C14H23N3O15P2, charge -2, SMILES NC1=NC(=O)N([C@@H]2O[C@H](COP(=O)([O-])OP(=O)([O-])OC[C@@H](O)[C@@H](O)[C@@H](O)CO)[C@@H](O)[C@H]2O)C=C1
- Rib-ol-P-Gro-P-Gro-P-ManNAc-GlcNAc-PP-undecaprenol (MNXM165106; metacycM:CPD-19302), C82H138N2O34P5, charge -5, SMILES CC(=O)N[C@@H]1[C@H](OC2[C@@H](CO)O[C@H](OP(=O)([O-])OP(=O)([O-])OC/C=C(/C)CC/C=C(/C)CC/C=C(/C)CC/C=C(/C)CC/C=C(/C)CC/C=C(/C)CC/C=C(/C)CC/C=C(/C)CC/C=C(\C)CC/C=C(\C)CCC=C(C)C)[C@H](NC(C)=O)[C@H]2O)O[C@H](CO)[C@@H](OP(=O)([O-])OC[C@H](O)COP(=O)([O-])OC[C@H](O)COP(=O)([O-])OC[C@@H](O)[C@@H](O)[C@@H](O)CO)[C@@H]1O
- CMP (MNXM1103302; chebi:60377), C9H12N3O8P, charge -2, SMILES NC1=NC(=O)N([C@@H]2O[C@H](COP(=O)([O-])[O-])[C@@H](O)[C@H]2O)C=C1
- (Rib-ol-P)n-(Rib-ol)-P-Gro-P-Gro-P-ManNAc-GlcNAc-PP-undecaprenol (MNXM163999; metacycM:CPD-19303), C87H147N2O40P6*, charge -6, SMILES [*]C[C@H](O)[C@H](O)[C@H](O)COP(=O)([O-])OC[C@H](O)[C@H](O)[C@H](O)COP(=O)([O-])OC[C@@H](O)COP(=O)([O-])OC[C@@H](O)COP(=O)([O-])O[C@H]1[C@H](O)[C@H](NC(C)=O)[C@H](OC2[C@@H](CO)O[C@H](OP(=O)([O-])OP(=O)([O-])OC/C=C(/C)CC/C=C(/C)CC/C=C(/C)CC/C=C(/C)CC/C=C(/C)CC/C=C(/C)CC/C=C(/C)CC/C=C(/C)CC/C=C(\C)CC/C=C(\C)CCC=C(C)C)[C@H](NC(C)=O)[C@H]2O)O[C@@H]1CO

The same reaction in each source database:
- ModelSEED rxn45704: 2 CDP-ribitol + 4-O-(D-ribitylphospho)-di[(2R)-1-glycerophospho]-N-acetyl-beta-D-mannosaminyl-(1->4)-N-acetyl-alpha-D-glucosaminyl-diphospho-ditrans,octacis-undecaprenol = 2 CMP + 2 H+ + CPD-19303
